Mbl1: innate immunity interactions
Curated in InnateDB. Organism: Mus musculus.

- Mbl1 interacts with Fga (physical association). far western blotting, PMID 20375621
- Mbl1 interacts with Fgb (physical association). far western blotting, PMID 20375621